2-(1'H-indole-3'-carbonyl)thiazole-4-carboxylic acid methyl ester
Fundulus heteroclitus, Comparative Toxicogenomics Database, MeSH C548651

Interactions in context:
- 2-(1'H-indole-3'-carbonyl)thiazole-4-carboxylic acid methyl ester inhibits the reaction [Tetrachlorodibenzodioxin binds to AHR1 protein] (PMID 12409613)
- 2-(1'H-indole-3'-carbonyl)thiazole-4-carboxylic acid methyl ester inhibits the reaction [Tetrachlorodibenzodioxin binds to AHR2 protein] (PMID 12409613)
